Pathway figure: A working model for PeSTZ1 response to freezing in poplar
Paper: PeSTZ1, a C2H2‐type zinc finger transcription factor from Populus euphratica, enhances freezing tolerance through modulation of ROS scavenging by directly regulating PeAPX2 . Fang He, et al. Plant Biotechnol J. 2019 Nov;17(11):2169-2183. PMC6790368, F7

Caption: A working model for PeSTZ1 response to freezing in poplar. Under cold stress, activating the Ca2+signalling pathway in plant cells and stimulating downstream cold signal transduction, the upregulated PeSTZ1 acts upstream of PeAPX2 and directly regulates its expression by binding to the CATTAACACTG motif of its promoter. The activated PeAPX2 then promotes cytosolic ascorbate peroxidase accumulation to scavenge ROS under freezing stress. The CBF‐independent ZAT10 transcription factors may modulate COR expression. PeSTZ1 and CBFs may collaborate to regulate COR gene expression. Overexpressing PeSTZ1 in 84K poplar enhances freezing tolerance by modulating ROS scavenging via the direct regulation of PeAPX2 expression.
